Regulator: PSMC5 (proteasome 26S subunit, ATPase 5)
Species: Homo sapiens
Database: CollecTRI2
Regulator class: candidate transcription cofactor
Content: signed links from curated resources and from text mining of abstracts (ExTRI2); counts in brackets are statements of an increase or a decrease

Activated targets (6):
- PTGS2 (prostaglandin-endoperoxide synthase 2): ExTRI2; PMID 38001534
- TP53 (tumor protein p53): ExTRI2; PMID 9927201
- TNF (tumor necrosis factor): ExTRI2; PMID 38001534
- TLR4 (toll like receptor 4): ExTRI2; PMID 38001534
- NOS2 (nitric oxide synthase 2): ExTRI2; PMID 38001534
- IL1B (interleukin 1 beta): ExTRI2; PMID 38001534

Repressed targets (11):
- AKT1 (AKT serine/threonine kinase 1): ExTRI2; PMID 26592665
- CDKN1A (cyclin dependent kinase inhibitor 1A): ExTRI2; PMID 26592665
- CDKN1B (cyclin dependent kinase inhibitor 1B): ExTRI2; PMID 11544260
- DCTN6 (dynactin subunit 6): ExTRI2; PMID 11544260
- HCFC1 (host cell factor C1): ExTRI2; PMID 14706819
- IL10 (interleukin 10): ExTRI2; PMID 38001534
- IL4 (interleukin 4): ExTRI2; PMID 38001534
- MDM2 (MDM2 proto-oncogene): ExTRI2; PMID 26592665
- MYO18B (myosin XVIIIB): ExTRI2; PMID 16499872
- RAF1 (Raf-1 proto-oncogene, serine/threonine kinase): ExTRI2; PMID 26519477
- SHOC2 (SHOC2 leucine rich repeat scaffold protein): ExTRI2; PMID 26519477

Targets with no sign in the literature, given a negative sign by the database's default rules (3):
- CASP8 (caspase 8): ExTRI2; PMID 27974463
- CIITA (class II major histocompatibility complex transactivator): ExTRI2; PMID 19853614
- NR1I2 (nuclear receptor subfamily 1 group I member 2): ExTRI2; PMID 31955533
